System design
Age-Related Macular Degeneration (AMD) Transmitochondrial Cybrids Protected from Cellular Damage and Death by Human Retinal Progenitor Cells (hRPCs). Jeffrey J. Yu, et al. Stem Cells Int. 2021;2021:6655372. PMC7886532, F1

System design. (a) A schematic of the process for creating AMD and normal cybrids using polyethylene glycol fusion of mitochondria-free ARPE-19 (Rho0) cells and mitochondria-rich platelets isolated from peripheral blood of AMD patients or age-matched normal patients. (b) A schematic which illustrates the bidirectional signaling pathway mediated by the coculture of hRPCs with AMD cybrids. (c) A schematic of the process for isolating human retinal progenitor cells from human fetal eyes. aHuman fetal eyes (17-20 weeks gestational age) were obtained from the therapeutic termination of pregnancy.
